Type: protein
Organism: Homo sapiens

Curated causal relations that act on it:
1. Ub:E2 (complex: E2 conjugating enzyme, Ubiquitin) up-regulates the activity of [this protein] by ubiquitination.
  Evidence (PMID 34199813; Homo sapiens): The ubiquitination process is mediated sequentially by three classes of enzymes consisting of a Ub-activating enzyme E1, a Ub-conjugating enzyme E2, and a Ub ligase E3. Ub is first activated by E1 in an adenosine 5′-triphosphate (ATP)-dependent manner t

Regulated entity: TRIM64
Identifier: A6NGJ6
Protein name: Tripartite motif-containing protein 64